Clopidogrel
Equus caballus, Comparative Toxicogenomics Database, MeSH D000077144

Interactions in context:
- Clopidogrel inhibits the reaction [CYP2B6 protein results in decreased methylation of Ketamine] (PMID 23142468)
